Complex: Negative cofactor 2 transcriptional regulator complex
Organism: Homo sapiens
Complex Portal accession: CPX-642
Also called: NC2-alpha-NC-beta comples
Assembly: Heterodimer

Represses RNA polymerase II transcription through binding to TBP (P20226) and thereby inhibiting the assembly of the transcription preinitiation complex..

Properties: DR1 and DRAP1 interact in a head-to-tail model and acts as a molecular clamp, gripping the upper and lower surfaces of a TBP-DNA binary complex and thus sterically blocking TFIIA or TFIIB binding to TBP,

Gene Ontology: negative cofactor 2 complex (GO:0017054); negative regulation of transcription by RNA polymerase II (GO:0000122); RNA polymerase II core promoter sequence-specific DNA binding (GO:0000979); negative regulation of RNA polymerase II transcription preinitiation complex assembly (GO:0017055); nucleus (GO:0005634)

Components:
1. DR1 (Protein Dr1, UniProt Q01658), 1 copy
2. DRAP1 (Dr1-associated corepressor, UniProt Q14919), 1 copy

Evidence: physical interaction evidence used in manual assertion (ECO:0000353); intact:EBI-20735641
References: PMID 11461703, PMID 32238450